iECNA114_1301: Glycine, serine and threonine metabolism
Organism: Escherichia coli NA114
1 reaction and 1 gene.
The model file names no subsystems; reactions are grouped by the subsystem or pathway that their identifiers have in BiGG, VMH, KEGG or MetaCyc, so a group may be only a fragment of its pathway.

- Betaine aldehyde + H2O + NAD+ -> Glycine betaine + 2 H+ + NADH in the cytosol. Betaine-aldehyde dehydrogenase (EC 1.2.1.8), encoded by betB.